Pathway figure: Chemically induced reprogramming of fibroblasts into neural stem cells and into neurons in the brain and retina [12,36,37,39,41,42,43,85,86]
Paper: Using Small Molecules to Reprogram RPE Cells in Regenerative Medicine for Degenerative Eye Disease. Lyubov A. Rzhanova, et al. Cells. 2024 Dec;13(23). PMC11640686, F3
Automatic matches of the figure's words to Homo sapiens gene names (unchecked): SHH, ROCR, LPA, BDNF, GDNF, CIPC, IGF1

Caption: Schematic representation of chemically induced reprogramming of fibroblasts into neural stem cells and into neurons in the brain and retina [12,36,37,39,41,42,43,85,86]. This approach utilized small molecules that acted on the cellular epigenome (Epi) and on various signaling pathways that control cellular identity (TGFβ, GSK3β, PKC, BMP, SHH, JNR, ROCK, and others). FG—growth factor; m—mouse; h—human; CiNs—chemically induced neurons; CiNSCs—chemically induced neural stem cells; CiPCs—chemically induced photoreceptor-like cells; m rd1—mouse model of retinal degeneration; m NaIO3—mouse model of sodium iodate (NaIO3)-induced retinal degeneration; SRT—subretinal transplantation, LVT—lateral ventricle transplantation. Pathway activators: green color; pathway inhibitors: red color
